DLX4: innate immunity interactions
Curated in InnateDB. Organism: Homo sapiens.

PLCG1 interacts with DLX4 (physical association). peptide array, PMID 17474147